# delta-Tocotrienol
KEGG compound C14156

Properties:
  Formula: C27H40O2
  Exact mass: 396.3028
  Mol weight: 396.60

Reactions:
  S-Adenosyl-L-methionine + delta-Tocotrienol <=> S-Adenosyl-L-homocysteine + beta-Tocotrienol (R10492, EC 2.1.1.95)
  delta-Tocotrienol <=> 6-Geranylgeranyl-2-methylbenzene-1,4-diol (R10623, EC 5.5.1.24)

Pathways:
  Ubiquinone and other terpenoid-quinone biosynthesis (map00130)
  Metabolic pathways (map01100)
  Biosynthesis of secondary metabolites (map01110)

Modules:
  Tocopherol/tocotorienol biosynthesis, homogentisate + phytyl/geranylgeranyl-PP => tocopherol/tocotorienol (M00112)

Classification:
  Lipids > PR  Prenol lipids > PR02 Quinones and hydroquinones > PR0202 Vitamin E

Cross-references:
  CAS: 25612-59-3
  PubChem: 7846968
  ChEBI: 33276
  LIPIDMAPS: LMPR02020056
  KNApSAcK: C00035077
  J-GLOBAL: J17.358D
